MCH5 (SGD:S000005833)
GO-CAM causal activity model. Organism: Saccharomyces cerevisiae S288C.

Annotated activities:
- MCH5 acts in riboflavin transport [genetic interaction: PMID 16204239]
- MCH5 has riboflavin transmembrane transporter activity [genetic interaction: PMID 16204239]
Other statements:
- MCH5 (located in plasma membrane) [direct assay: PMID 16204239]